Type: small molecule
Organism: Homo sapiens

Curated causal relations that act on it:
1. U3 snoRNP (complex: NOP56, SNU13, FBL, small nucleolar RNA, NOP58) up-regulates the quantity of [this small molecule] by binding.
  Evidence (PMID 29414516; Homo sapiens): The small subunit processome is the first precursor of the small eukaryotic ribosomal subunit. Eukaryotic ribosome biogenesis is initiated by the seven-subunit UtpA complex (Utp4, Utp5, Utp8, Utp9, Utp10, Utp15 & Utp17). UtpA binding and the presence of additional parts of the 5′ ETS appear to be required for the subsequent recruitment of the six-subunit UtpB complex (Utp1/Pwp2, Utp6, Utp12, Utp13, Utp18 & Utp21) and the U3 snoRNP (U3 snoRNA, Nop1/fibrillarin, Snu13, Nop56 & Nop58)
2. UTP-A complex (complex: NOL11, WDR75, UTP15, HEATR1, WDR43, UTP4) up-regulates the quantity of [this small molecule] by binding.
  Evidence (PMID 29414516; Homo sapiens): The small subunit processome is the first precursor of the small eukaryotic ribosomal subunit. Eukaryotic ribosome biogenesis is initiated by the seven-subunit UtpA complex (Utp4, Utp5, Utp8, Utp9, Utp10, Utp15 & Utp17). UtpA binding and the presence of additional parts of the 5′ ETS appear to be required for the subsequent recruitment of the six-subunit UtpB complex (Utp1/Pwp2, Utp6, Utp12, Utp13, Utp18 & Utp21) and the U3 snoRNP (U3 snoRNA, Nop1/fibrillarin, Snu13, Nop56 & Nop58)
3. UTP-B complex (complex: TBL3, PWP2, UTP6, WDR3, UTP18, WDR36) up-regulates the quantity of [this small molecule] by binding.
  Evidence (PMID 29414516; Homo sapiens): The small subunit processome is the first precursor of the small eukaryotic ribosomal subunit. Eukaryotic ribosome biogenesis is initiated by the seven-subunit UtpA complex (Utp4, Utp5, Utp8, Utp9, Utp10, Utp15 & Utp17). UtpA binding and the presence of additional parts of the 5′ ETS appear to be required for the subsequent recruitment of the six-subunit UtpB complex (Utp1/Pwp2, Utp6, Utp12, Utp13, Utp18 & Utp21) and the U3 snoRNP (U3 snoRNA, Nop1/fibrillarin, Snu13, Nop56 & Nop58)
4. RNA Polymerase I (complex: POLR1C, POLR1G, POLR1A, POLR1D, POLR1D, POLR2E, POLR2H, POLR2K, POLR2F, POLR2L, POLR1F, POLR1E, POLR1B, POLR1H) up-regulates the quantity of [this small molecule] by chemical modification.
  Evidence (PMID 22260999; Homo sapiens): In eukaryotic cells, the RNA polymerase Pol I synthesizes the rRNA precursor, Pol II transcribes mRNAs and small non-coding RNAs (such as small nuclear RNAs), and Pol III produces tRNAs and other small RNAs. Pol I, II and II contain 14, 12 and 17 polypeptide subunits, respectively (Table 1).
5. Ribonuclease MRP complex (complex: POP7, RPP14, POP5, POP4, RPP30, C18orf21, POP1, RPP25, RPP38, RPP40, NEPRO) up-regulates the quantity of [this small molecule] by chemical modification.
  Evidence (PMID 40413743; Homo sapiens): Human RNase MRP is a ribonucleoprotein (RNP) enzyme that processes precursor rRNA (pre-rRNA) at ITS1 site 2 and may have additional activities.Using a genome-wide forward genetic screening that leveraged the requirement of RNase MRP and RNase P for reporter translation, we identified two poorly characterized yet highly enriched human genes, c18orf21 and c3orf17, which we named ribonuclease MRP subunit P24 (RMP24) and RMP64, respectively. We demonstrate that these two genes are specifically required for the activity of human RNase MRP but not RNase P. The protein products of RMP24 and RMP64 associate extensively and exclusively with the only known human RNase MRP-specific component, MRP RNA, but not with the RNase P-specific H1 RNA. Our findings establish Rmp24 and Rmp64 as human protein components unique to RNase MRP.

Regulated entity: ribosomal RNA
Identifier: CHEBI:18111